Placenta choriocarcinoma cells
Organism: Homo sapiens
Source: Vesiclepedia, tissue

Members (79):
A2M, ACTB, ACTN1, ADAMTS13, AFP, AHCY, AHSG, ALB, AMY2A, APOA1, APOE, APOM, ARGLU1, ATP10A, C3, C5, C7, C8B, CLEC11A, COL6A1, COLGALT1, COMP, CPN1, DGKQ, EEF1A2, EEF2, ENO1, F10, F13A1, F2, F5, FBLN1, FGB, FGG, FLNA, FN1, GC, GSN, H1-6, H2AZ2, H2BC3, HBB, HSP90AA1, HSPA1L, HSPA8, ITIH1, ITIH2, ITIH3, KRT1, KRT10
LDHB, LRP1, LUM, MSN, MYH9, MYL6, OR2W3, PGK1, PIF1, PITRM1, PKM, PLG, PPP6R3, RAN, RDH13, SERPINA7, SERPINF1, SERPINF2, THBS1, THBS4, TLN1, TUBA1B, TUBA4A, VEPH1, VTN, YWHAB, YWHAE, YWHAZ, ZNF480